A tailoring enzyme of natural product biosynthesis.

Organism: Amycolatopsis balhimycina DSM 5908
Cluster: balhimycin (MIBiG BGC0000311)
Cofactors: FAD

Reaction 1: halogenation. The halogenase chlorinates the second bht residue of the balhimycin precursor, probably while the precursor is bound to module 6 of the NRPS. The PCP domain of module 6 might be required for the reaction. The substrate specificity of the enzyme might be less specific than represented in the SMARTS pattern. In order to make the specificity not too broad structures were rather kept in the pattern than left out.
  CC(C)C[C@@H](N)C(=O)N[C@H]1C(=O)N[C@@H](CC(N)=O)C(=O)N[C@H]2C(=O)N[C@H](c3ccc(O)cc3)C(=O)N[C@H](C=O)[C@H](O)c3ccc(cc3)Oc3cc2cc(c3O)Oc2ccc(cc2Cl)[C@H]1O => CC(C)C[C@@H](N)C(=O)N[C@H]1C(=O)N[C@@H](CC(N)=O)C(=O)N[C@H]2C(=O)N[C@H](c3ccc(O)cc3)C(=O)N[C@H](C=O)[C@H](O)c3ccc(c(Cl)c3)Oc3cc2cc(c3O)Oc2ccc(cc2Cl)[C@H]1O (Chlorinates balhimycin precursor at bht2 and bht6.) [intermediate]
  reaction SMARTS: [#6:5]-[#6:4](-[#6:6])-[#6:3]-[#6@@H:2](-[#7:1])-[#6:7](=[O:8])-[#7:9]-[#6@@H:10]-1-[#6@H:63](-[#8:64])-[c:60]2[c:61][c:62][c:57](-[#8:56]-[c:49]3[c:50][c:51]-4[c:52][c:53](-[#8:48]-[c:45]5[c:44][c:43][c:42]([c:47][c:46]5)-[#6@@H:40](-[#8:41])-[#6@H:30](-[#7:29]-[#6:27](=[O:28])-[#6@H:26](-[#7:25]-[#6:23](=[O:24])-[#6@@H:22]-4-[#7:21]-[#6:19](=[O:20])-[#6@H:14](-[#6:15]-[#6:16](-[#7:17])=[O:18])-[#7:13]-[#6:11]-1=[O:12])-[c:35]1[c:36][c:37][c:38](-[#8:39])[c:33][c:34]1)-[#6:31]=[O:32])[c:54]3-[#8:55])[c:58]([Cl:65])[c:59]2>>[#6:6]-[#6:4](-[#6:5])-[#6:3]-[#6@@H:2](-[#7:1])-[#6:7](=[O:8])-[#7:9]-[#6@@H:10]-1-[#6@H:63](-[#8:64])-[c:60]2[c:61][c:62][c:57](-[#8:56]-[c:49]3[c:50][c:51]-4[c:52][c:53](-[#8:48]-[c:45]5[c:44][c:43][c:42]([c:47][c:46]5Cl)-[#6@@H:40](-[#8:41])-[#6@H:30](-[#7:29]-[#6:27](=[O:28])-[#6@H:26](-[#7:25]-[#6:23](=[O:24])-[#6@@H:22]-4-[#7:21]-[#6:19](=[O:20])-[#6@H:14](-[#6:15]-[#6:16](-[#7:17])=[O:18])-[#7:13]-[#6:11]-1=[O:12])-[c:35]1[c:36][c:37][c:38](-[#8:39])[c:33][c:34]1)-[#6:31]=[O:32])[c:54]3-[#8:55])[c:58]([Cl:65])[c:59]2
  evidence: Knock-out studies; doi:10.1128/JB.186.18.6093-6100.2004, doi:10.1039/C7SC00460E, doi:10.1016/s1074-5521(02)00101-1
Reaction 2: halogenation. The halogenase chlorinates the bht residue of the balhimycin precursor, probably while the precursor is bound to module 2 of the NRPS. The PCP domain is probably required for the reaction. The substrate specificity of the enzyme might be less specific than represented in the SMARTS pattern. In order to make the specificity not too broad structures were rather kept in the pattern than left out.
  CC(C)C[C@@H](N)C(=O)N[C@@H](C=O)[C@H](O)c1ccc(O)cc1 => CC(C)C[C@@H](N)C(=O)N[C@@H](C=O)[C@H](O)c1ccc(O)c(Cl)c1 [intermediate]
  reaction SMARTS: [#6:16]-[#6:18](-[#6:17])-[#6:19]-[#6@@H:20](-[#7:21])-[#6:15](=[O:14])-[#7:13]-[#6@@H:12](-[#6:11]=[O:10])-[#6@H:2](-[#8:1])-[c:5]1[c:6][c:7][c:8](-[#8:9])[c:3][c:4]1>>[#6:16]-[#6:18](-[#6:17])-[#6:19]-[#6@@H:20](-[#7:21])-[#6:15](=[O:14])-[#7:13]-[#6@@H:12](-[#6:11]=[O:10])-[#6@H:2](-[#8:1])-[c:5]1[c:4][c:3][c:8](-[#8:9])[c:7](Cl)[c:6]1
  evidence: Knock-out studies; doi:10.1128/JB.186.18.6093-6100.2004, doi:10.1039/C7SC00460E, doi:10.1016/s1074-5521(02)00101-1

References: doi:10.1016/s1074-5521(02)00101-1, doi:10.1016/j.jbiotec.2006.04.009, doi:10.1128/JB.186.18.6093-6100.2004, doi:10.1039/C7SC00460E

The enzyme is BhaA, Halogenase (MITE MITE0000028; uniprot O87676, genpept CAA76550.1).